MNXR101695: 3-methyl-2-oxobutanoate dehydrogenase, 2-Methyl-1-hydroxypropyl-ThPP transforming

Reaction: (R)-lipoamide (MNXM1024) + 2-Methyl-1-hydroxypropyl-ThPP (MNXM739355) = thiamine diphosphate (MNXM256) + S(8)-(2-methylpropanoyl)dihydrolipoamide (MNXM740144)
Not balanced or not checked.
Compounds:
- (R)-lipoamide (MNXM1024; chebi:83094), C8H15NOS2, charge 0, SMILES NC(=O)CCCC[C@@H]1CCSS1
- 2-Methyl-1-hydroxypropyl-ThPP (MNXM739355; biggM:2mhop)
- thiamine diphosphate (MNXM256; chebi:58937), C12H16N4O7P2S, charge -2, SMILES CC1=NC(N)=C(C[N+]2=CSC(CCOP(=O)([O-])OP(=O)([O-])[O-])=C2C)C=N1
- S(8)-(2-methylpropanoyl)dihydrolipoamide (MNXM740144; chebi:17577), C12H23NO2S2, charge 0, SMILES CC(C)C(=O)SCCC(S)CCCCC(N)=O

The same reaction in each source database:
- BiGG MOD_2mhop (3-methyl-2-oxobutanoate dehydrogenase, 2-Methyl-1-hydroxypropyl-ThPP transforming): Thiamine diphosphate + S-(2-Methylpropanoyl)-dihydrolipoamide = Lipoamide C8H15NOS2 + 2-Methyl-1-hydroxypropyl-ThPP
